Biogenesis pathway of canonical miRNAs
Systems and Synthetic microRNA Biology: From Biogenesis to Disease Pathogenesis. Hironori Matsuyama, et al. Int J Mol Sci. 2020 Jan;21(1):132. PMC6981965, F1

Biogenesis pathway of canonical miRNAs. miRNA biogenesis is mediated by multiple steps, including the transcription of primary miRNA transcripts, nuclear processing by Drosha, nucleocytoplasmic export by XPO5, cytoplasmic processing by Dicer, and formation of the RISC with Ago proteins.

Candidate Homo sapiens genes, from OCR of the figure and alias matching: FBXW7, DICER1, DROSHA, DGCR8, SCPEP1
